Flavonols
Homo sapiens, Comparative Toxicogenomics Database, MeSH D044948

Flavonols results in increased phosphorylation of protein:
- MAPK1, MAPK3 (PMID 28235426)

Flavonols results in decreased expression of protein:
- BID (PMID 28235426)

Flavonols results in increased cleavage of protein:
- CASP4 (PMID 28235426)

Interactions in context:
- BCL2 protein results in increased susceptibility to Flavonols (PMID 28235426)
- Flavonols results in increased activity of and results in increased cleavage of CASP3 protein (PMID 28235426)
- Flavonols results in increased activity of and results in increased cleavage of CASP6 protein (PMID 28235426)
- Flavonols results in increased activity of and results in increased cleavage of CASP7 protein (PMID 28235426)
- Flavonols results in increased activity of and results in increased cleavage of CASP8 protein (PMID 28235426)
- Flavonols results in increased activity of and results in increased cleavage of CASP9 protein (PMID 28235426)
- Flavonols inhibits the reaction [Tetrachlorodibenzodioxin results in increased expression of CYP1A1 mRNA] (PMID 17090139)

Effects on cell and tissue processes:
- Flavonols results in increased apoptotic DNA fragmentation, in HL-60 Cells (PMID 28235426)
- Flavonols results in increased apoptotic DNA fragmentation, in U937 Cells (PMID 28235426)
- Flavonols results in increased apoptotic DNA fragmentation, in Blood, Cell Line, Tumor (PMID 28235426)
- benzoylcarbonyl-aspartyl-glutamyl-valyl-aspartyl-fluoromethyl ketone inhibits the reaction [Flavonols results in increased apoptotic process], in U937 Cells (PMID 28235426)
- benzoylcarbonyl-aspartyl-glutamyl-valyl-aspartyl-fluoromethyl ketone inhibits the reaction [Flavonols results in increased apoptotic process], in Blood, Cell Line, Tumor (PMID 28235426)
- benzyloxycarbonyl-isoleucyl-glutamyl-threonyl-aspartic acid fluoromethyl ketone inhibits the reaction [Flavonols results in increased apoptotic process], in U937 Cells (PMID 28235426)
- benzyloxycarbonyl-isoleucyl-glutamyl-threonyl-aspartic acid fluoromethyl ketone inhibits the reaction [Flavonols results in increased apoptotic process], in Blood, Cell Line, Tumor (PMID 28235426)
- benzyloxycarbonyl-leucyl-glutamyl-histidyl-aspartic acid fluoromethyl ketone inhibits the reaction [Flavonols results in increased apoptotic process], in U937 Cells (PMID 28235426)
- benzyloxycarbonyl-leucyl-glutamyl-histidyl-aspartic acid fluoromethyl ketone inhibits the reaction [Flavonols results in increased apoptotic process], in Blood, Cell Line, Tumor (PMID 28235426)
- Flavonols results in increased apoptotic process, in HL-60 Cells (PMID 28235426)
- Flavonols results in increased apoptotic process, in U937 Cells (PMID 28235426)
- Flavonols results in increased apoptotic process, in Blood, Cell Line, Tumor (PMID 28235426)
- BCL2 protein promotes the reaction [Flavonols results in increased cell death], in U937 Cells (PMID 28235426)
- Flavonols results in increased cell death, in K562 Cells (PMID 28235426)
- Flavonols results in increased cell death, in Blood, Cell Line, Tumor (PMID 28235426)
- Flavonols results in increased negative regulation of mitotic cell cycle, in HL-60 Cells (PMID 28235426)
- Flavonols results in increased negative regulation of mitotic cell cycle, in U937 Cells (PMID 28235426)
- Flavonols results in increased negative regulation of mitotic cell cycle, in Blood, Cell Line, Tumor (PMID 28235426)
- Flavonols results in increased reactive oxygen species biosynthetic process, in HL-60 Cells (PMID 28235426)
- Flavonols results in increased release of cytochrome c from mitochondria, in HL-60 Cells (PMID 28235426)
- Flavonols results in increased release of cytochrome c from mitochondria, in U937 Cells (PMID 28235426)
